Candidate Homo sapiens genes, from OCR of the figure and alias matching: PIK3CA, PIK3CG, PIK3R3, PIK3R4, PIK3CB, PIK3CD, PIK3R5, PIK3R6, AKT2, AKT3, AKT1, SNPH, HIF1A

Caption: Regulation of EMT by mitochondria.ROS: reactive oxygen species; PI3K: Phosphoinositide 3-kinases; SNPH: syntaphilin; HIF: hypoxia inducible factor. Tumorigenesis calls for hypoxic-mediated reprogramming for metastasis. Bcl-2 family members regulate the PI3K pathway involved in metastasis progression. ROS generated during the metabolic process play a critical role in metastasis. Syntaphilin (SNPH), which generally arrests the mitochondrial trafficking in neurons, inhibits metastasis. In tumors with high expression of SNPH, mitochondria are anchored perinuclearly, resulting in lessened cell invasion and inhibited metastatic dissemination. In tumors with loss of SNPH expression, mitochondria are free to move to the cortical cytoskeleton via Kinesin/MIRO1 complexes. These cortical mitochondria fuel enhanced tumor cell invasion and correlate with poorer prognoses. Hypoxia can increase eNOS phosphorylation by activating the PI3K/AKT pathway. HIF-1α can also directly influence the expression of eNOS, which can be activated by phosphorylation of the serine 1177 residue, thereby, triggering migration and angiogenesis.
Paper: Revisiting Mitochondria Scored Cancer Progression and Metastasis. Rohit Gundamaraju, et al. Cancers (Basel). 2021 Feb;13(3):432. PMC7865825, F3
Pathway figure: EMT by mitochondria.ROS: reactive oxygen species; PI3K: Phosphoinositide 3-kinases; SNPH: syntaphilin; HIF: hypoxia inducible factor
